Gene cluster studied by experiment.
Organism: Bifidobacterium longum subsp. infantis ATCC 15697
Genome: NC_011593.1, 2558878-2565276
Loci: BLON_RS11945-BLON_RS11970 (Blon_2305–Blon_2310)
Evidence: RNA-seq, ion chromatography, HPLC, growth assay
PMID: 32985563

Genes in order:

BLON_RS11945, 1-447 (+): RbsD/FucU family protein
BLON_RS11950, 694-1461 (-): amidohydrolase family protein
BLON_RS11955, 1463-2746 (-): transporter, TC 2.A.1.7.2
BLON_RS11960, 2976-3767 (-): SDR family oxidoreductase
BLON_RS11965, 3908-5191 (-): enolase C-terminal domain-like protein
BLON_RS11970, 5371-6399 (+): transcription factor, LacI,DBD-SUPERFAMILY + 0036955
BLON_RS11975, 6381-6399 (-): FtsX-like permease family protein

The entry described above is human milk oligosaccharide degradation locus of Bifidobacterium longum subsp. infantis ATCC 15697 (PUL0741).